MNXR172639: papain

Reaction: N-Benzoyl-L-arginine + 4-nitroaniline = N-Benzoyl-L-arginine-4-nitroanilide + H2O
Not balanced or not checked.
EC numbers: 3.4.21; 3.4.22.2 (papain)

The same reaction in each source database:
- SABIO-RK 14817: H2O + N-Benzoyl-L-arginine-4-nitroanilide = 4-Nitroaniline + N-Benzoyl-L-arginine
